Caption: Schematic diagram of SRT1720 action.SRT1720 improves glucose homeostasis and protects against metabolic disorders by activating AMPK and Sirt1 via interlinked pathways. Although we were not able to confirm the role of the PKA-LKB1 pathway in SRT1720 effect, the PKA-LKB1 link has been reported previously ().
Paper: Specific Sirt1 Activator-mediated Improvement in Glucose Homeostasis Requires Sirt1-Independent Activation of AMPK. Sung-Jun Park, et al. EBioMedicine. 2017 Apr;18:128-138. PMC5405165, Fig. 6
Pathway figure: SRT1720 action.SRT1720 improves glucose homeostasis and protects against metabolic disorders by activating AMPK and Sirt1 via interlinked pathways
